Pathway: gluconeogenesis
Organism: Entamoeba histolytica (strain ATCC 30459 / HM-1:IMSS / ABRM)

Class: Carbohydrate biosynthesis

Member: Triosephosphate isomerase, gene TPI, UniProt O02611, EC 5.3.1.1
  D-glyceraldehyde 3-phosphate => dihydroxyacetone phosphate [RHEA:18585] PMID:12270704, PMID:9249046
  Evidence for the pathway: curator inference (PMID:12270704, PMID:9249046)
